L-cysteine biosynthesis I (CYSTSYN-PWY)

Organism: Pseudomonas aeruginosa PAO1
Source: PAMDB

Proteins
Cysteine synthase A (cysK, PA2709); Cysteine synthase B (cysM, PA0932); probable cysteine synthase probable O-acetylserine sulfhydrylase (PA2104)

Metabolites
Hydrogen ion; coenzyme A; Hydrogen sulfide; acetate; acetyl-CoA; L-Serine; L-Cysteine; O-Acetylserine